# Active_transporters;P-ATPase
Organism: Homo sapiens
Source: Almen2009, classes

Members (31):
ATP10A, ATP10B, ATP10D, ATP11B, ATP11C, ATP12A, ATP13A1, ATP13A2, ATP13A3, ATP13A4, ATP13A5, ATP1A1, ATP1A2, ATP1A4, ATP2A1, ATP2A2, ATP2B1, ATP2B2, ATP2B3, ATP2B4, ATP2C1, ATP4A, ATP7A, ATP7B, ATP8A1, ATP8B1, ATP8B2, ATP8B3, ATP8B4, ATP9A, ATP9B